A KEGG ortholog group

[Pathways]
  Two-component system (map02020)
  Biofilm formation - Pseudomonas aeruginosa (map02025)

Name of this ortholog: methyl-accepting chemotaxis protein WspA
KEGG ortholog K13487
Symbol: wspA

[Genes in model organisms]
  Pseudomonas aeruginosa PAO1: wspA

[Cross-references]
  COG: COG0840

[References]
  Guvener ZT and Harwood CS. Subcellular location characteristics of the Pseudomonas aeruginosa GGDEF protein, WspR, indicate that it produces cyclic-di-GMP in response to growth on surfaces. Mol Microbiol 66:1459-73 (2007) doi:10.1111/j.1365-2958.2007.06008.x
  Bantinaki E et al. Adaptive divergence in experimental populations of Pseudomonas fluorescens. III. Mutational origins of wrinkly spreader diversity. Genetics 176:441-53 (2007) doi:10.1534/genetics.106.069906
  Hickman JW et al. A chemosensory system that regulates biofilm formation through modulation of cyclic diguanylate levels. Proc Natl Acad Sci U S A 102:14422-7 (2005) doi:10.1073/pnas.0507170102
